Reaction: Arg-Pro-Pro-Gly-Npa (MNXM1099820) + Phe-Pro-Phe-Arg (MNXM1099826) = Arg-Pro-Pro-Gly-Npa-Phe-Pro-Phe-Arg (MNXM1099827) + H2O (WATER)
Not balanced or not checked.

The same reaction in each source database:
- SABIO-RK: H2O + Arg-Pro-Pro-Gly-Npa-Phe-Pro-Phe-Arg = Arg-Pro-Pro-Gly-Npa + Phe-Pro-Phe-Arg

Names: meprin A
EC numbers: 3.4.24.18 (meprin A)
Source identifiers: SABIO-RK 14495
MetaNetX MNXR172353
